Esp18 (MGI:MGI:5295686)
GO-CAM causal activity model. Organism: Mus musculus.

Annotated activities:
- Esp18 has no recorded biological process [no data found: GO_REF:0000015]
- Esp18 has pheromone activity [sequence alignment: PMID 17935991]
- Esp18 has pheromone activity; occurs in vomeronasal sensory neuron [direct assay: PMID 17935991]
Other statements:
- Esp18 (located in extracellular region (adjacent to vomeronasal sensory neuron)) [direct assay: PMID 17935991]